MNXR155388: Efflux of cyclosporine-sulphate into bile

Reaction: H(+) (MNXM1) [side 1] + ADP (MNXM40333) [side 1] + cyclosporin A sulfate (MNXM744671) [side 2] + phosphate (MNXM9) [side 1] = ATP (MNXM3) [side 1] + cyclosporin A sulfate (MNXM744671) [side 1] + H2O (WATER) [side 1]
Mass and charge balanced. Transport between compartments.
Compounds:
- H(+) (MNXM1; mnx:PROTON), H, charge 1, SMILES [H+]
- ADP (MNXM40333; chebi:456216), C10H12N5O10P2, charge -3, SMILES NC1=NC=NC2=C1N=CN2[C@@H]1O[C@H](COP(=O)([O-])OP(=O)([O-])[O-])[C@@H](O)[C@H]1O
- cyclosporin A sulfate (MNXM744671; chebi:229978), C62H110N11O15S, charge -1, SMILES C/C=C/C[C@@H](C)[C@@H](OS(=O)(=O)[O-])[C@H]1C(=O)N[C@@H](CC)C(=O)N(C)CC(=O)N(C)[C@@H](CC(C)C)C(=O)N[C@@H](C(C)C)C(=O)N(C)[C@@H](CC(C)C)C(=O)N[C@@H](C)C(=O)N[C@H](C)C(=O)N(C)[C@@H](CC(C)C)C(=O)N(C)[C@@H](CC(C)C)C(=O)N(C)[C@@H](C(C)C)C(=O)N1C
- phosphate (MNXM9; chebi:43474), HO4P, charge -2, SMILES [H]OP(=O)([O-])[O-]
- ATP (MNXM3; chebi:30616), C10H12N5O13P3, charge -4, SMILES NC1=NC=NC2=C1N=CN2[C@@H]1O[C@H](COP(=O)([O-])OP(=O)([O-])OP(=O)([O-])[O-])[C@@H](O)[C@H]1O
- H2O (WATER; mnx:WATER), H2O, charge 0, SMILES [H]O[H]

The same reaction in each source database:
- BiGG CSASULPteb (Efflux of cyclosporine-sulphate into bile): ADP C10H12N5O10P2 [cytosol] + H+ [cytosol] + Phosphate [cytosol] + Cyclosporine-sulphate [extracellular] = ATP C10H12N5O13P3 [cytosol] + H2O H2O [cytosol] + Cyclosporine-sulphate [cytosol]
- VMH CSASULPteb: Water [cytosol] + ATP [cytosol] + cyclosporine-sulphate [cytosol] => h [cytosol] + ADP [cytosol] + hydrogenphosphate [cytosol] + cyclosporine-sulphate [extracellular]
